LAMTOR5 (hepatitis B virus x interacting protein)
Signalling relations curated in SPIKE. Organism: Homo sapiens.

Member of: HBXIP-survivin (complex)
Upstream: ATM regulates (effect not stated) LAMTOR5 by phosphorylation [Matsuoka 2007, PMID 17525332]
Interacts with: LRIF1 (Y2H) [PMID 16169070]; GPRASP1 (IP) [PMID 16169070]; CEP126 (Y2H) [PMID 16169070, 17145710]; GIT1 (IP) [PMID 16169070]; GAPDH (IP) [PMID 16169070, 16713569]; RABIF (IP) [PMID 16169070]; PIP5K1B (Y2H) [PMID 16169070]; ZBTB16 (IP) [PMID 16169070]; VOPP1 (Y2H) [PMID 16169070]; CCR5 (Y2H) [PMID 17145710]; EEF1A1 (IP) [PMID 16169070]; UTP14A (IP) [PMID 16169070]; RIF1 (Y2H) [PMID 17145710]; MAF1 (IP) [PMID 16169070]